A compound

Properties
Formula: C19H20O6
Exact mass: 344.1260
Mol weight: 344.36

Classification
Phytochemical compounds > Terpenoids > Sesquiterpenoids (C15) > Germacrenes

The compound described above: Calaxin
KEGG compound C09353

Cross-references
CAS: 30412-86-3
PubChem: 11544
KNApSAcK: C00003227
NIKKAJI: J18.028I
